Dexamethasone (part 32 of 41)
Homo sapiens, Comparative Toxicogenomics Database, MeSH D003907

- [INS protein co-treated with Dexamethasone co-treated with 1-Methyl-3-isobutylxanthine co-treated with Indomethacin co-treated with bisphenol S] results in decreased expression of ZBTB1 mRNA (PMID 28628672)
- [INS protein co-treated with Dexamethasone co-treated with 1-Methyl-3-isobutylxanthine co-treated with Indomethacin co-treated with bisphenol S] results in decreased expression of ZBTB20 mRNA (PMID 28628672)
- [INS protein co-treated with Dexamethasone co-treated with 1-Methyl-3-isobutylxanthine co-treated with Indomethacin co-treated with bisphenol S] results in decreased expression of ZC3H11A mRNA (PMID 28628672)
- [INS protein co-treated with Dexamethasone co-treated with 1-Methyl-3-isobutylxanthine co-treated with Indomethacin co-treated with bisphenol S] results in decreased expression of ZCCHC17 mRNA (PMID 28628672)
- [INS protein co-treated with Dexamethasone co-treated with 1-Methyl-3-isobutylxanthine co-treated with Indomethacin co-treated with bisphenol S] results in decreased expression of ZDHHC21 mRNA (PMID 28628672)
- [INS protein co-treated with Dexamethasone co-treated with 1-Methyl-3-isobutylxanthine co-treated with Indomethacin co-treated with bisphenol S] results in decreased expression of ZFC3H1 mRNA (PMID 28628672)
- [INS protein co-treated with Dexamethasone co-treated with 1-Methyl-3-isobutylxanthine co-treated with Indomethacin co-treated with bisphenol S] results in decreased expression of ZFHX4 mRNA (PMID 28628672)
- [INS protein co-treated with Dexamethasone co-treated with 1-Methyl-3-isobutylxanthine co-treated with Indomethacin co-treated with bisphenol S] results in decreased expression of ZFYVE19 mRNA (PMID 28628672)
- [INS protein co-treated with Dexamethasone co-treated with 1-Methyl-3-isobutylxanthine co-treated with Indomethacin co-treated with bisphenol S] results in decreased expression of ZGPAT mRNA (PMID 28628672)
- [INS protein co-treated with Dexamethasone co-treated with 1-Methyl-3-isobutylxanthine co-treated with Indomethacin co-treated with bisphenol S] results in decreased expression of ZMIZ1 mRNA (PMID 28628672)
- [INS protein co-treated with Dexamethasone co-treated with 1-Methyl-3-isobutylxanthine co-treated with Indomethacin co-treated with bisphenol S] results in decreased expression of ZMYM2 mRNA (PMID 28628672)
- [INS protein co-treated with Dexamethasone co-treated with 1-Methyl-3-isobutylxanthine co-treated with Indomethacin co-treated with bisphenol S] results in decreased expression of ZMYND8 mRNA (PMID 28628672)
- [INS protein co-treated with Dexamethasone co-treated with 1-Methyl-3-isobutylxanthine co-treated with Indomethacin co-treated with bisphenol S] results in decreased expression of ZNF148 mRNA (PMID 28628672)
- [INS protein co-treated with Dexamethasone co-treated with 1-Methyl-3-isobutylxanthine co-treated with Indomethacin co-treated with bisphenol S] results in decreased expression of ZNF195 mRNA (PMID 28628672)
- [INS protein co-treated with Dexamethasone co-treated with 1-Methyl-3-isobutylxanthine co-treated with Indomethacin co-treated with bisphenol S] results in decreased expression of ZNF587 mRNA (PMID 28628672)
- [INS protein co-treated with Dexamethasone co-treated with 1-Methyl-3-isobutylxanthine co-treated with Indomethacin co-treated with bisphenol S] results in decreased expression of ZNF589 mRNA (PMID 28628672)
- [INS protein co-treated with Dexamethasone co-treated with 1-Methyl-3-isobutylxanthine co-treated with Indomethacin co-treated with bisphenol S] results in decreased expression of ZNF638 mRNA (PMID 28628672)
- [INS protein co-treated with Dexamethasone co-treated with 1-Methyl-3-isobutylxanthine co-treated with Indomethacin co-treated with bisphenol S] results in decreased expression of ZNF644 mRNA (PMID 28628672)
- [INS protein co-treated with Dexamethasone co-treated with 1-Methyl-3-isobutylxanthine co-treated with Indomethacin co-treated with bisphenol S] results in decreased expression of ZNF652 mRNA (PMID 28628672)
- [INS protein co-treated with Dexamethasone co-treated with 1-Methyl-3-isobutylxanthine co-treated with Indomethacin co-treated with bisphenol S] results in decreased expression of ZNF660 mRNA (PMID 28628672)
- [INS protein co-treated with Dexamethasone co-treated with 1-Methyl-3-isobutylxanthine co-treated with Indomethacin co-treated with bisphenol S] results in decreased expression of ZNF692 mRNA (PMID 28628672)
- [INS protein co-treated with Dexamethasone co-treated with 1-Methyl-3-isobutylxanthine co-treated with Indomethacin co-treated with bisphenol S] results in decreased expression of ZNF85 mRNA (PMID 28628672)
- [INS protein co-treated with Dexamethasone co-treated with 1-Methyl-3-isobutylxanthine co-treated with Indomethacin co-treated with bisphenol S] results in decreased expression of ZNRF1 mRNA (PMID 28628672)
- [INS protein co-treated with Dexamethasone co-treated with 1-Methyl-3-isobutylxanthine co-treated with Indomethacin co-treated with bisphenol S] results in decreased expression of ZSWIM9 mRNA (PMID 28628672)
- [INS protein co-treated with Dexamethasone co-treated with 1-Methyl-3-isobutylxanthine co-treated with Indomethacin co-treated with bisphenol S] results in decreased expression of ZXDC mRNA (PMID 28628672)
- [INS protein co-treated with Dexamethasone co-treated with 1-Methyl-3-isobutylxanthine co-treated with Indomethacin co-treated with bisphenol S] results in decreased expression of ZYG11B mRNA (PMID 28628672)
- [INS protein co-treated with Dexamethasone co-treated with 1-Methyl-3-isobutylxanthine co-treated with Indomethacin co-treated with bisphenol S] results in decreased expression of ZZEF1 mRNA (PMID 28628672)
- [INS protein co-treated with Dexamethasone co-treated with 1-Methyl-3-isobutylxanthine co-treated with Indomethacin co-treated with bisphenol S] results in increased expression of IRF4 mRNA (PMID 28628672)
- [INS protein co-treated with Dexamethasone co-treated with 1-Methyl-3-isobutylxanthine co-treated with Indomethacin co-treated with bisphenol S] results in increased expression of ISCA1 mRNA (PMID 28628672)
- [INS protein co-treated with Dexamethasone co-treated with 1-Methyl-3-isobutylxanthine co-treated with Indomethacin co-treated with bisphenol S] results in increased expression of ITPK1 mRNA (PMID 28628672)
- [INS protein co-treated with Dexamethasone co-treated with 1-Methyl-3-isobutylxanthine co-treated with Indomethacin co-treated with bisphenol S] results in increased expression of JAZF1 mRNA (PMID 28628672)
- [INS protein co-treated with Dexamethasone co-treated with 1-Methyl-3-isobutylxanthine co-treated with Indomethacin co-treated with bisphenol S] results in increased expression of JDP2 mRNA (PMID 28628672)
- [INS protein co-treated with Dexamethasone co-treated with 1-Methyl-3-isobutylxanthine co-treated with Indomethacin co-treated with bisphenol S] results in increased expression of KCNJ12 mRNA (PMID 28628672)
- [INS protein co-treated with Dexamethasone co-treated with 1-Methyl-3-isobutylxanthine co-treated with Indomethacin co-treated with bisphenol S] results in increased expression of KCTD10 mRNA (PMID 28628672)
- [INS protein co-treated with Dexamethasone co-treated with 1-Methyl-3-isobutylxanthine co-treated with Indomethacin co-treated with bisphenol S] results in increased expression of KIAA1143 mRNA (PMID 28628672)
- [INS protein co-treated with Dexamethasone co-treated with 1-Methyl-3-isobutylxanthine co-treated with Indomethacin co-treated with bisphenol S] results in increased expression of KLF11 mRNA (PMID 28628672)
- [INS protein co-treated with Dexamethasone co-treated with 1-Methyl-3-isobutylxanthine co-treated with Indomethacin co-treated with bisphenol S] results in increased expression of KLHL10 mRNA (PMID 28628672)
- [INS protein co-treated with Dexamethasone co-treated with 1-Methyl-3-isobutylxanthine co-treated with Indomethacin co-treated with bisphenol S] results in increased expression of KPNA6 mRNA (PMID 28628672)
- [INS protein co-treated with Dexamethasone co-treated with 1-Methyl-3-isobutylxanthine co-treated with Indomethacin co-treated with bisphenol S] results in increased expression of KRTCAP2 mRNA (PMID 28628672)
- [INS protein co-treated with Dexamethasone co-treated with 1-Methyl-3-isobutylxanthine co-treated with Indomethacin co-treated with bisphenol S] results in increased expression of LAMTOR5 mRNA (PMID 28628672)
- [INS protein co-treated with Dexamethasone co-treated with 1-Methyl-3-isobutylxanthine co-treated with Indomethacin co-treated with bisphenol S] results in increased expression of LBP mRNA (PMID 28628672)
- [INS protein co-treated with Dexamethasone co-treated with 1-Methyl-3-isobutylxanthine co-treated with Indomethacin co-treated with bisphenol S] results in increased expression of LHFPL2 mRNA (PMID 28628672)
- [INS protein co-treated with Dexamethasone co-treated with 1-Methyl-3-isobutylxanthine co-treated with Indomethacin co-treated with bisphenol S] results in increased expression of LITAF mRNA (PMID 28628672)
- [INS protein co-treated with Dexamethasone co-treated with 1-Methyl-3-isobutylxanthine co-treated with Indomethacin co-treated with bisphenol S] results in increased expression of LNPK mRNA (PMID 28628672)
- [INS protein co-treated with Dexamethasone co-treated with 1-Methyl-3-isobutylxanthine co-treated with Indomethacin co-treated with bisphenol S] results in increased expression of LRRC1 mRNA (PMID 28628672)
- [INS protein co-treated with Dexamethasone co-treated with 1-Methyl-3-isobutylxanthine co-treated with Indomethacin co-treated with bisphenol S] results in increased expression of LRTOMT mRNA (PMID 28628672)
- [INS protein co-treated with Dexamethasone co-treated with 1-Methyl-3-isobutylxanthine co-treated with Indomethacin co-treated with bisphenol S] results in increased expression of LSM14A mRNA (PMID 28628672)
- [INS protein co-treated with Dexamethasone co-treated with 1-Methyl-3-isobutylxanthine co-treated with Indomethacin co-treated with bisphenol S] results in increased expression of LSM5 mRNA (PMID 28628672)
- [INS protein co-treated with Dexamethasone co-treated with 1-Methyl-3-isobutylxanthine co-treated with Indomethacin co-treated with bisphenol S] results in increased expression of LUM mRNA (PMID 28628672)
- [INS protein co-treated with Dexamethasone co-treated with 1-Methyl-3-isobutylxanthine co-treated with Indomethacin co-treated with bisphenol S] results in increased expression of LY96 mRNA (PMID 28628672)
- [INS protein co-treated with Dexamethasone co-treated with 1-Methyl-3-isobutylxanthine co-treated with Indomethacin co-treated with bisphenol S] results in increased expression of LYRM7 mRNA (PMID 28628672)
- [INS protein co-treated with Dexamethasone co-treated with 1-Methyl-3-isobutylxanthine co-treated with Indomethacin co-treated with bisphenol S] results in increased expression of MAGT1 mRNA (PMID 28628672)
- [INS protein co-treated with Dexamethasone co-treated with 1-Methyl-3-isobutylxanthine co-treated with Indomethacin co-treated with bisphenol S] results in increased expression of MANBA mRNA (PMID 28628672)
- [INS protein co-treated with Dexamethasone co-treated with 1-Methyl-3-isobutylxanthine co-treated with Indomethacin co-treated with bisphenol S] results in increased expression of MAOB mRNA (PMID 28628672)
- [INS protein co-treated with Dexamethasone co-treated with 1-Methyl-3-isobutylxanthine co-treated with Indomethacin co-treated with bisphenol S] results in increased expression of MAP2K5 mRNA (PMID 28628672)
- [INS protein co-treated with Dexamethasone co-treated with 1-Methyl-3-isobutylxanthine co-treated with Indomethacin co-treated with bisphenol S] results in increased expression of MCMBP mRNA (PMID 28628672)
- [INS protein co-treated with Dexamethasone co-treated with 1-Methyl-3-isobutylxanthine co-treated with Indomethacin co-treated with bisphenol S] results in increased expression of MDP1 mRNA (PMID 28628672)
- [INS protein co-treated with Dexamethasone co-treated with 1-Methyl-3-isobutylxanthine co-treated with Indomethacin co-treated with bisphenol S] results in increased expression of MEAF6 mRNA (PMID 28628672)
- [INS protein co-treated with Dexamethasone co-treated with 1-Methyl-3-isobutylxanthine co-treated with Indomethacin co-treated with bisphenol S] results in increased expression of MED18 mRNA (PMID 28628672)
- [INS protein co-treated with Dexamethasone co-treated with 1-Methyl-3-isobutylxanthine co-treated with Indomethacin co-treated with bisphenol S] results in increased expression of MED7 mRNA (PMID 28628672)
- [INS protein co-treated with Dexamethasone co-treated with 1-Methyl-3-isobutylxanthine co-treated with Indomethacin co-treated with bisphenol S] results in increased expression of MGST2 mRNA (PMID 28628672)
- [INS protein co-treated with Dexamethasone co-treated with 1-Methyl-3-isobutylxanthine co-treated with Indomethacin co-treated with bisphenol S] results in increased expression of MIF4GD mRNA (PMID 28628672)
- [INS protein co-treated with Dexamethasone co-treated with 1-Methyl-3-isobutylxanthine co-treated with Indomethacin co-treated with bisphenol S] results in increased expression of MINDY3 mRNA (PMID 28628672)
- [INS protein co-treated with Dexamethasone co-treated with 1-Methyl-3-isobutylxanthine co-treated with Indomethacin co-treated with bisphenol S] results in increased expression of MLF1 mRNA (PMID 28628672)
- [INS protein co-treated with Dexamethasone co-treated with 1-Methyl-3-isobutylxanthine co-treated with Indomethacin co-treated with bisphenol S] results in increased expression of MOSPD1 mRNA (PMID 28628672)
- [INS protein co-treated with Dexamethasone co-treated with 1-Methyl-3-isobutylxanthine co-treated with Indomethacin co-treated with bisphenol S] results in increased expression of MRPL33 mRNA (PMID 28628672)
- [INS protein co-treated with Dexamethasone co-treated with 1-Methyl-3-isobutylxanthine co-treated with Indomethacin co-treated with bisphenol S] results in increased expression of MRPS22 mRNA (PMID 28628672)
- [INS protein co-treated with Dexamethasone co-treated with 1-Methyl-3-isobutylxanthine co-treated with Indomethacin co-treated with bisphenol S] results in increased expression of MSRB2 mRNA (PMID 28628672)
- [INS protein co-treated with Dexamethasone co-treated with 1-Methyl-3-isobutylxanthine co-treated with Indomethacin co-treated with bisphenol S] results in increased expression of MTARC2 mRNA (PMID 28628672)
- [INS protein co-treated with Dexamethasone co-treated with 1-Methyl-3-isobutylxanthine co-treated with Indomethacin co-treated with bisphenol S] results in increased expression of MTSS2 mRNA (PMID 28628672)
- [INS protein co-treated with Dexamethasone co-treated with 1-Methyl-3-isobutylxanthine co-treated with Indomethacin co-treated with bisphenol S] results in increased expression of MTURN mRNA (PMID 28628672)
- [INS protein co-treated with Dexamethasone co-treated with 1-Methyl-3-isobutylxanthine co-treated with Indomethacin co-treated with bisphenol S] results in increased expression of MYBL1 mRNA (PMID 28628672)
- [INS protein co-treated with Dexamethasone co-treated with 1-Methyl-3-isobutylxanthine co-treated with Indomethacin co-treated with bisphenol S] results in increased expression of MYL5 mRNA (PMID 28628672)
- [INS protein co-treated with Dexamethasone co-treated with 1-Methyl-3-isobutylxanthine co-treated with Indomethacin co-treated with bisphenol S] results in increased expression of NAP1L3 mRNA (PMID 28628672)
- [INS protein co-treated with Dexamethasone co-treated with 1-Methyl-3-isobutylxanthine co-treated with Indomethacin co-treated with bisphenol S] results in increased expression of NAP1L4 mRNA (PMID 28628672)
- [INS protein co-treated with Dexamethasone co-treated with 1-Methyl-3-isobutylxanthine co-treated with Indomethacin co-treated with bisphenol S] results in increased expression of NAP1L5 mRNA (PMID 28628672)
- [INS protein co-treated with Dexamethasone co-treated with 1-Methyl-3-isobutylxanthine co-treated with Indomethacin co-treated with bisphenol S] results in increased expression of ND6 mRNA (PMID 28628672)
- [INS protein co-treated with Dexamethasone co-treated with 1-Methyl-3-isobutylxanthine co-treated with Indomethacin co-treated with bisphenol S] results in increased expression of NDFIP1 mRNA (PMID 28628672)
- [INS protein co-treated with Dexamethasone co-treated with 1-Methyl-3-isobutylxanthine co-treated with Indomethacin co-treated with bisphenol S] results in increased expression of NDRG1 mRNA (PMID 28628672)
- [INS protein co-treated with Dexamethasone co-treated with 1-Methyl-3-isobutylxanthine co-treated with Indomethacin co-treated with bisphenol S] results in increased expression of NDUFB2 mRNA (PMID 28628672)
- [INS protein co-treated with Dexamethasone co-treated with 1-Methyl-3-isobutylxanthine co-treated with Indomethacin co-treated with bisphenol S] results in increased expression of NEU1 mRNA (PMID 28628672)
- [INS protein co-treated with Dexamethasone co-treated with 1-Methyl-3-isobutylxanthine co-treated with Indomethacin co-treated with bisphenol S] results in increased expression of NHLRC3 mRNA (PMID 28628672)
- [INS protein co-treated with Dexamethasone co-treated with 1-Methyl-3-isobutylxanthine co-treated with Indomethacin co-treated with bisphenol S] results in increased expression of NIBAN1 mRNA (PMID 28628672)
- [INS protein co-treated with Dexamethasone co-treated with 1-Methyl-3-isobutylxanthine co-treated with Indomethacin co-treated with bisphenol S] results in increased expression of NIN mRNA (PMID 28628672)
- [INS protein co-treated with Dexamethasone co-treated with 1-Methyl-3-isobutylxanthine co-treated with Indomethacin co-treated with bisphenol S] results in increased expression of NPEPPS mRNA (PMID 28628672)
- [INS protein co-treated with Dexamethasone co-treated with 1-Methyl-3-isobutylxanthine co-treated with Indomethacin co-treated with bisphenol S] results in increased expression of NSMCE1 mRNA (PMID 28628672)
- [INS protein co-treated with Dexamethasone co-treated with 1-Methyl-3-isobutylxanthine co-treated with Indomethacin co-treated with bisphenol S] results in increased expression of NUDT14 mRNA (PMID 28628672)
- [INS protein co-treated with Dexamethasone co-treated with 1-Methyl-3-isobutylxanthine co-treated with Indomethacin co-treated with bisphenol S] results in increased expression of NUDT1 mRNA (PMID 28628672)
- [INS protein co-treated with Dexamethasone co-treated with 1-Methyl-3-isobutylxanthine co-treated with Indomethacin co-treated with bisphenol S] results in increased expression of NUDT4 mRNA (PMID 28628672)
- [INS protein co-treated with Dexamethasone co-treated with 1-Methyl-3-isobutylxanthine co-treated with Indomethacin co-treated with bisphenol S] results in increased expression of NUP155 mRNA (PMID 28628672)
- [INS protein co-treated with Dexamethasone co-treated with 1-Methyl-3-isobutylxanthine co-treated with Indomethacin co-treated with bisphenol S] results in increased expression of NUP37 mRNA (PMID 28628672)
- [INS protein co-treated with Dexamethasone co-treated with 1-Methyl-3-isobutylxanthine co-treated with Indomethacin co-treated with bisphenol S] results in increased expression of OR7E13P mRNA (PMID 28628672)
- [INS protein co-treated with Dexamethasone co-treated with 1-Methyl-3-isobutylxanthine co-treated with Indomethacin co-treated with bisphenol S] results in increased expression of OSBPL8 mRNA (PMID 28628672)
- [INS protein co-treated with Dexamethasone co-treated with 1-Methyl-3-isobutylxanthine co-treated with Indomethacin co-treated with bisphenol S] results in increased expression of PATL1 mRNA (PMID 28628672)
- [INS protein co-treated with Dexamethasone co-treated with 1-Methyl-3-isobutylxanthine co-treated with Indomethacin co-treated with bisphenol S] results in increased expression of PBX3 mRNA (PMID 28628672)
- [INS protein co-treated with Dexamethasone co-treated with 1-Methyl-3-isobutylxanthine co-treated with Indomethacin co-treated with bisphenol S] results in increased expression of PCDHA11 mRNA (PMID 28628672)
- [INS protein co-treated with Dexamethasone co-treated with 1-Methyl-3-isobutylxanthine co-treated with Indomethacin co-treated with bisphenol S] results in increased expression of PDGFA mRNA (PMID 28628672)
- [INS protein co-treated with Dexamethasone co-treated with 1-Methyl-3-isobutylxanthine co-treated with Indomethacin co-treated with bisphenol S] results in increased expression of PDIA4 mRNA (PMID 28628672)
- [INS protein co-treated with Dexamethasone co-treated with 1-Methyl-3-isobutylxanthine co-treated with Indomethacin co-treated with bisphenol S] results in increased expression of PDLIM1 mRNA (PMID 28628672)
- [INS protein co-treated with Dexamethasone co-treated with 1-Methyl-3-isobutylxanthine co-treated with Indomethacin co-treated with bisphenol S] results in increased expression of PDPN mRNA (PMID 28628672)
- [INS protein co-treated with Dexamethasone co-treated with 1-Methyl-3-isobutylxanthine co-treated with Indomethacin co-treated with bisphenol S] results in increased expression of PER2 mRNA (PMID 28628672)
- [INS protein co-treated with Dexamethasone co-treated with 1-Methyl-3-isobutylxanthine co-treated with Indomethacin co-treated with bisphenol S] results in increased expression of PFDN4 mRNA (PMID 28628672)
- [INS protein co-treated with Dexamethasone co-treated with 1-Methyl-3-isobutylxanthine co-treated with Indomethacin co-treated with bisphenol S] results in increased expression of PGGT1B mRNA (PMID 28628672)
- [INS protein co-treated with Dexamethasone co-treated with 1-Methyl-3-isobutylxanthine co-treated with Indomethacin co-treated with bisphenol S] results in increased expression of PHF5A mRNA (PMID 28628672)
- [INS protein co-treated with Dexamethasone co-treated with 1-Methyl-3-isobutylxanthine co-treated with Indomethacin co-treated with bisphenol S] results in increased expression of PIK3C3 mRNA (PMID 28628672)
- [INS protein co-treated with Dexamethasone co-treated with 1-Methyl-3-isobutylxanthine co-treated with Indomethacin co-treated with bisphenol S] results in increased expression of PLBD2 mRNA (PMID 28628672)
- [INS protein co-treated with Dexamethasone co-treated with 1-Methyl-3-isobutylxanthine co-treated with Indomethacin co-treated with bisphenol S] results in increased expression of PLEK2 mRNA (PMID 28628672)
- [INS protein co-treated with Dexamethasone co-treated with 1-Methyl-3-isobutylxanthine co-treated with Indomethacin co-treated with bisphenol S] results in increased expression of PLEKHF1 mRNA (PMID 28628672)
- [INS protein co-treated with Dexamethasone co-treated with 1-Methyl-3-isobutylxanthine co-treated with Indomethacin co-treated with bisphenol S] results in increased expression of PLIN2 mRNA (PMID 28628672)
- [INS protein co-treated with Dexamethasone co-treated with 1-Methyl-3-isobutylxanthine co-treated with Indomethacin co-treated with bisphenol S] results in increased expression of PLPP6 mRNA (PMID 28628672)
- [INS protein co-treated with Dexamethasone co-treated with 1-Methyl-3-isobutylxanthine co-treated with Indomethacin co-treated with bisphenol S] results in increased expression of PLTP mRNA (PMID 28628672)
- [INS protein co-treated with Dexamethasone co-treated with 1-Methyl-3-isobutylxanthine co-treated with Indomethacin co-treated with bisphenol S] results in increased expression of PMEL mRNA (PMID 28628672)
- [INS protein co-treated with Dexamethasone co-treated with 1-Methyl-3-isobutylxanthine co-treated with Indomethacin co-treated with bisphenol S] results in increased expression of POLR2J2 mRNA (PMID 28628672)
- [INS protein co-treated with Dexamethasone co-treated with 1-Methyl-3-isobutylxanthine co-treated with Indomethacin co-treated with bisphenol S] results in increased expression of PPIC mRNA (PMID 28628672)
- [INS protein co-treated with Dexamethasone co-treated with 1-Methyl-3-isobutylxanthine co-treated with Indomethacin co-treated with bisphenol S] results in increased expression of PPP1R3B mRNA (PMID 28628672)
- [INS protein co-treated with Dexamethasone co-treated with 1-Methyl-3-isobutylxanthine co-treated with Indomethacin co-treated with bisphenol S] results in increased expression of PPP3R1 mRNA (PMID 28628672)
- [INS protein co-treated with Dexamethasone co-treated with 1-Methyl-3-isobutylxanthine co-treated with Indomethacin co-treated with bisphenol S] results in increased expression of PREB mRNA (PMID 28628672)
- [INS protein co-treated with Dexamethasone co-treated with 1-Methyl-3-isobutylxanthine co-treated with Indomethacin co-treated with bisphenol S] results in increased expression of PRIM2 mRNA (PMID 28628672)
- [INS protein co-treated with Dexamethasone co-treated with 1-Methyl-3-isobutylxanthine co-treated with Indomethacin co-treated with bisphenol S] results in increased expression of PRKG1 mRNA (PMID 28628672)
- [INS protein co-treated with Dexamethasone co-treated with 1-Methyl-3-isobutylxanthine co-treated with Indomethacin co-treated with bisphenol S] results in increased expression of PSMA2 mRNA (PMID 28628672)
- [INS protein co-treated with Dexamethasone co-treated with 1-Methyl-3-isobutylxanthine co-treated with Indomethacin co-treated with bisphenol S] results in increased expression of PTCH1 mRNA (PMID 28628672)
- [INS protein co-treated with Dexamethasone co-treated with 1-Methyl-3-isobutylxanthine co-treated with Indomethacin co-treated with bisphenol S] results in increased expression of PTGIR mRNA (PMID 28628672)
- [INS protein co-treated with Dexamethasone co-treated with 1-Methyl-3-isobutylxanthine co-treated with Indomethacin co-treated with bisphenol S] results in increased expression of PTP4A1 mRNA (PMID 28628672)
- [INS protein co-treated with Dexamethasone co-treated with 1-Methyl-3-isobutylxanthine co-treated with Indomethacin co-treated with bisphenol S] results in increased expression of PTPMT1 mRNA (PMID 28628672)
- [INS protein co-treated with Dexamethasone co-treated with 1-Methyl-3-isobutylxanthine co-treated with Indomethacin co-treated with bisphenol S] results in increased expression of RAB18 mRNA (PMID 28628672)
- [INS protein co-treated with Dexamethasone co-treated with 1-Methyl-3-isobutylxanthine co-treated with Indomethacin co-treated with bisphenol S] results in increased expression of RAB5B mRNA (PMID 28628672)
- [INS protein co-treated with Dexamethasone co-treated with 1-Methyl-3-isobutylxanthine co-treated with Indomethacin co-treated with bisphenol S] results in increased expression of RAD54B mRNA (PMID 28628672)
- [INS protein co-treated with Dexamethasone co-treated with 1-Methyl-3-isobutylxanthine co-treated with Indomethacin co-treated with bisphenol S] results in increased expression of RALA mRNA (PMID 28628672)
- [INS protein co-treated with Dexamethasone co-treated with 1-Methyl-3-isobutylxanthine co-treated with Indomethacin co-treated with bisphenol S] results in increased expression of RALBP1 mRNA (PMID 28628672)
- [INS protein co-treated with Dexamethasone co-treated with 1-Methyl-3-isobutylxanthine co-treated with Indomethacin co-treated with bisphenol S] results in increased expression of RBM4B mRNA (PMID 28628672)
- [INS protein co-treated with Dexamethasone co-treated with 1-Methyl-3-isobutylxanthine co-treated with Indomethacin co-treated with bisphenol S] results in increased expression of RBPMS mRNA (PMID 28628672)
- [INS protein co-treated with Dexamethasone co-treated with 1-Methyl-3-isobutylxanthine co-treated with Indomethacin co-treated with bisphenol S] results in increased expression of RCOR3 mRNA (PMID 28628672)
- [INS protein co-treated with Dexamethasone co-treated with 1-Methyl-3-isobutylxanthine co-treated with Indomethacin co-treated with bisphenol S] results in increased expression of RENBP mRNA (PMID 28628672)
- [INS protein co-treated with Dexamethasone co-treated with 1-Methyl-3-isobutylxanthine co-treated with Indomethacin co-treated with bisphenol S] results in increased expression of RFK mRNA (PMID 28628672)
- [INS protein co-treated with Dexamethasone co-treated with 1-Methyl-3-isobutylxanthine co-treated with Indomethacin co-treated with bisphenol S] results in increased expression of RNF130 mRNA (PMID 28628672)
- [INS protein co-treated with Dexamethasone co-treated with 1-Methyl-3-isobutylxanthine co-treated with Indomethacin co-treated with bisphenol S] results in increased expression of RNLS mRNA (PMID 28628672)
- [INS protein co-treated with Dexamethasone co-treated with 1-Methyl-3-isobutylxanthine co-treated with Indomethacin co-treated with bisphenol S] results in increased expression of ROR1 mRNA (PMID 28628672)
- [INS protein co-treated with Dexamethasone co-treated with 1-Methyl-3-isobutylxanthine co-treated with Indomethacin co-treated with bisphenol S] results in increased expression of RPF2 mRNA (PMID 28628672)
- [INS protein co-treated with Dexamethasone co-treated with 1-Methyl-3-isobutylxanthine co-treated with Indomethacin co-treated with bisphenol S] results in increased expression of RPS6KA4 mRNA (PMID 28628672)
- [INS protein co-treated with Dexamethasone co-treated with 1-Methyl-3-isobutylxanthine co-treated with Indomethacin co-treated with bisphenol S] results in increased expression of RSL24D1 mRNA (PMID 28628672)
- [INS protein co-treated with Dexamethasone co-treated with 1-Methyl-3-isobutylxanthine co-treated with Indomethacin co-treated with bisphenol S] results in increased expression of RWDD3 mRNA (PMID 28628672)
- [INS protein co-treated with Dexamethasone co-treated with 1-Methyl-3-isobutylxanthine co-treated with Indomethacin co-treated with bisphenol S] results in increased expression of SAMD9 mRNA (PMID 28628672)
- [INS protein co-treated with Dexamethasone co-treated with 1-Methyl-3-isobutylxanthine co-treated with Indomethacin co-treated with bisphenol S] results in increased expression of SCGN mRNA (PMID 28628672)
